Relations of Homo sapiens PPP1R14B in Comparative Toxicogenomics Database, through Pathway Commons
Gene-to-gene relations here were derived automatically, often by joining two papers through a shared chemical. They need not mean that one gene acts on the other.

PPP1R14B has its expression controlled by INS [PMID 28628672]; NAT10 [PMID 35877022]; PIK3CA [PMID 20453058].
PPP1R14B has its state changed by AQP7 [PMID 11972053, 32406909]; AQP9 [PMID 11972053, 19341753, 32406909]; AS3MT [PMID 28537708, 32406909]; CTSL [PMID 23968587, 32406909]; GSTO1 [PMID 16930657, 32406909]; PNP [PMID 12928150, 19248796, 32406909]; SLCO1B1 [PMID 16479312, 32406909].
PPP1R14B is affected by 3-isobutyl-1-methyl-7H-xanthine [PMID 28628672]; Cuprizon [PMID 34122009]; FR900359 [PMID 37730182]; Selenium [PMID 19244175]; arsenite(3-) [PMID 32406909]; beauvericin [PMID 29203277]; benzatropine [PMID 34122009]; benzo[a]pyrene [PMID 27901495]; bis(2-ethylhexyl) phthalate [PMID 31163220]; bisphenol A [PMID 29275510, 35598803]; bisphenol F [PMID 28628672]; cannabidiol [PMID 34122009]; carbamazepine [PMID 24752500]; chloropicrin [PMID 26352163]; cisplatin [PMID 27392435]; clozapine [PMID 34122009]; dexamethasone [PMID 28628672]; diclofenac [PMID 24752500]; doxorubicin [PMID 29803840]; ethyl methanesulfonate [PMID 23649840]; formaldehyde [PMID 23649840]; genistein [PMID 22228119]; haloperidol [PMID 34122009]; indometacin [PMID 28628672]; ivermectin [PMID 32959892].
PPP1R14B is affected by methyl methanesulfonate [PMID 23649840]; ochratoxin A [PMID 29098329]; paracetamol [PMID 21420995, 33387578]; perfluorohexanesulfonic acid [PMID 25812627]; perfluorononanoic acid [PMID 25812627]; perfluorooctane-1-sulfonic acid [PMID 25812627]; perfluorooctanoic acid [PMID 25812627].
PPP1R14B is in a complex with G3BP1.